Organism: Homo sapiens
Type: enzyme
EC: 1.8.4.2
Location: Endoplasmic reticulum lumen
General function: Involved in cell redox homeostasis
Specific function: Possesses significant protein thiol-disulfide oxidase activity.
Domains: Thioredoxin (PF00085)

Reactions
Glutathione + protein-disulfide = Oxidized glutathione + protein-dithiol (experimental data)
Insulin + Glutathione = Reduced insulin + Oxidized glutathione (experimental data; R02824)
Protein dithiol + Oxidized glutathione = Protein disulfide + Glutathione (experimental data; R03915)

Pathways
Glutathione metabolism (map00480)

Associated metabolites
Oxidized glutathione; Glutathione (PMID 17139284, 17016423)

Gene Ontology
Biological process: cell redox homeostasis
Cellular component: endoplasmic reticulum lumen
Molecular function: protein-disulfide reductase (glutathione) activity
Process: cell redox homeostasis; cellular homeostasis; cellular process

References
PMID 15489334, PMID 16710414, PMID 12975309, PMID 15340161, PMID 16303743, PMID 14557066, PMID 12761212

Protein: Thioredoxin domain-containing protein 12 (gene TXNDC12, UniProt O95881, HMDBP07383, locus 1p32.3); also called ER protein 18, ER protein 19, ERp18, ERp19, Endoplasmic reticulum resident protein 18, Endoplasmic reticulum resident protein 19, Thioredoxin-like protein p19, hTLP19